8-amino-7-oxononanoate synthase (bioF, b0776, UniProt P12998); also called AONS, 7-keto-8-amino-pelargonic acid synthase, 7-KAP synthase, KAPA synthase, 8-amino-7-ketopelargonate synthase, L-alanine--pimeloyl-CoA ligase

Organism: Escherichia coli K-12 MG1655
EC: 2.3.1.47
General function: Involved in 8-amino-7-oxononanoate synthase activity
Specific function: Catalyzes the decarboxylative condensation of pimeloyl- CoA and L-alanine to produce 8-amino-7-oxononanoate (AON), coenzyme A, and carbon dioxide

Reactions
6-Carboxyhexanoyl-CoA + L-Alanine + Pimeloyl-[acyl-carrier protein] <=> 8-Amino-7-oxononanoate + Coenzyme A + Carbon dioxide + Acyl-carrier protein
a pimeloyl-[acp] + L-Alanine => Carbon dioxide + a holo-[acyl-carrier protein] + 8-Amino-7-oxononanoate
L-Alanine + Pimeloyl-[acyl-carrier protein] => 8-Amino-7-oxononanoate + acyl carrier protein + Carbon dioxide

Metabolites
8-Amino-7-oxononanoate; a sulfurated [sulfur carrier]; Carbon dioxide; Coenzyme A; L-Alanine; Pimeloyl-[acyl-carrier protein]

Gene Ontology
Function: 8-amino-7-oxononanoate synthase activity; binding; catalytic activity; cofactor binding; pyridoxal phosphate binding; transferase activity; transferase activity, transferring acyl groups; transferase activity, transferring acyl groups other than amino-acyl groups; transferase activity, transferring nitrogenous groups
Process: biosynthetic process; biotin biosynthetic process; biotin metabolic process; metabolic process; small molecule metabolic process; vitamin metabolic process; water-soluble vitamin metabolic process

References
PMID 9813126, PMID 16557306, PMID 9278503, PMID 16738553, PMID 3058702, PMID 9914476, PMID 10642176